# Serine/threonine-protein kinase 4 (gene STK4, UniProt Q5E9L6, BMDBP00473)

Organism: Bos taurus
Type: enzyme
EC: 2.7.11.1
General function: Involved in ATP binding
Specific function: Stress-activated, pro-apoptotic kinase which, following caspase-cleavage, enters the nucleus and induces chromatin condensation followed by internucleosomal DNA fragmentation. Key component of the Hippo signaling pathway which plays a pivotal role in organ size control and tumor suppression by restricting proliferation and promoting apoptosis. The core of this pathway is composed of a kinase cascade wherein STK3/MST2 and STK4/MST1, in complex with its regulatory protein SAV1, phosphorylates and activates LATS1/2 in complex with its regulatory protein MOB1, which in turn phosphorylates and inactivates YAP1 oncoprotein and WWTR1/TAZ. Phosphorylation of YAP1 by LATS2 inhibits its translocation into the nucleus to regulate cellular genes important for cell proliferation, cell death, and cell migration. STK3/MST2 and STK4/MST1 are required to repress proliferation of mature hepatocytes, to prevent activation of facultative adult liver stem cells (oval cells), and to inhibit tumor formation. Phosphorylates 'Ser-14' of histone H2B (H2BS14ph) during apoptosis. Phosphorylates FOXO3 upon oxidative stress, which results in its nuclear translocation and cell death initiation. Phosphorylates MOBKL1A, MOBKL1B and RASSF2. Phosphorylates TNNI3 (cardiac Tn-I) and alters its binding affinity to TNNC1 (cardiac Tn-C) and TNNT2 (cardiac Tn-T). Phosphorylates FOXO1 on 'Ser-212' and regulates its activation and stimulates transcription of PMAIP1 in a FOXO1-dependent manner. Phosphorylates SIRT1 and inhibits SIRT1-mediated p53/TP53 deacetylation, thereby promoting p53/TP53 dependent transcription and apoptosis upon DNA damage. Acts as an inhibitor of PKB/AKT1. Phosphorylates AR on 'Ser-650' and suppresses its activity by intersecting with PKB/AKT1 signaling and antagonizing formation of AR-chromatin complexes.

## Associated metabolites
Magnesium